Mecloqualone (USAN/INN)
KEGG drug D04877

## Properties
  Formula: C15H11ClN2O
  Exact mass: 270.0560
  Mol weight: 270.71

## Efficacy
  Sedative-hypnotic

## Classification
  Narcotics and psychotropics in Japan [br08308.html] > Psychotropics by Cabinet order Article 3 (78 substances)

## Cross-references
  CAS: 340-57-8
  PubChem: 47206644
  LigandBox: D04877
  NIKKAJI: J5.685E
